6-Deoxocastasterone
KEGG compound C15802

Properties:
* Formula: C28H50O4
* Exact mass: 450.3709
* Mol weight: 450.69

Reactions:
* 6-Deoxocastasterone + Oxygen + [Reduced NADPH---hemoprotein reductase] <=> 6alpha-Hydroxycastasterone + H2O + [Oxidized NADPH---hemoprotein reductase] (R07450, EC 1.14.14.179, 1.14.-.-)
* 6-Deoxotyphasterol + NADPH + H+ + Oxygen <=> 6-Deoxocastasterone + NADP+ + H2O (R07474, EC 1.14.-.-)
* 6-Deoxocastasterone + 2 Oxygen + 2 [Reduced NADPH---hemoprotein reductase] <=> Castasterone + 3 H2O + 2 [Oxidized NADPH---hemoprotein reductase] (R10669, EC 1.14.14.179, 1.14.-.-)
* 6-Deoxocastasterone + 3 Oxygen + 3 [Reduced NADPH---hemoprotein reductase] <=> Brassinolide + 4 H2O + 3 [Oxidized NADPH---hemoprotein reductase] (R10682, EC 1.14.-.-)

Pathways:
* Brassinosteroid biosynthesis (map00905)
* Metabolic pathways (map01100)
* Biosynthesis of secondary metabolites (map01110)

Modules:
* Castasterone biosynthesis, campesterol => castasterone (M00371)

Classification:
* Lipids > ST  Sterol lipids > ST01 Sterols > ST0103 Ergosterols and C24-methyl derivatives

Cross-references:
* PubChem: 47205127
* ChEBI: 20712
* LIPIDMAPS: LMST01030127
* NIKKAJI: J146.605D
